mko (ZFIN:ZDB-GENE-070426-2)
GO-CAM causal activity model. Organism: Danio rerio.

Annotated activities:
- ZDB-GENE-070426-2 acts causally upstream of or within inner ear morphogenesis [mutant phenotype: PMID 17574823]
- ZDB-GENE-070426-2 acts causally upstream of or within otolith morphogenesis [mutant phenotype: PMID 17574823]
- ZDB-GENE-070426-2 acts causally upstream of or within auditory receptor cell development [mutant phenotype: PMID 17574823]